A KEGG ortholog group

Functional classification:
- KEGG Orthology (KO) > Brite Hierarchies > Protein families: metabolism > Peptidases and inhibitors
- Peptidases and inhibitors > Peptidase inhibitors > Family I1: Kazal family

This ortholog is ovoinhibitor.
KEGG ortholog K23615
Symbol: SPIK5

References:
- Scott MJ et al. Ovoinhibitor introns specify functional domains as in the related and linked ovomucoid gene. J Biol Chem 262:5899-907 (1987) PMID:3571241
